Curated chemical-gene interactions, Comparative Toxicogenomics Database
Organism: Mus musculus

Effects on cell and tissue processes:
- the compound affects cellular metabolic process, in Peritoneum, Macrophages (PMID 32461103)

Compound: 3,3',5,5'-tetramethoxy-1,1'-biphenyl-4,4'-diol (MeSH C000618871)
